Text mining of the figure suggests these Homo sapiens genes: HMGB1, TLR4, MYD88, TNF, TRAF2, IL1B

Caption: Arctigenin acts on signalling mechanisms of stress‐induced depression‐like behaviours. Stress activates TLR4 and TNFR1, possibly through HMGB1 and TNF‐α, resulting in the phosphorylation and degradation of IκB‐α, which leads to the nuclear translocation of NF‐κB and the expression of inflammatory mediators. This results in perturbed neurotransmission and neuronal damage, ultimately leading to depression‐like behaviours. Arctigenin (AG) inhibits microglial activation and protects against CUMS‐induced depression‐like behaviours by inhibiting the HMGB1/TLR4/NF‐κB pathway as well as the TNF‐α/TNFR1/NF‐κB signalling pathway. DA, dopamine
Paper: Arctigenin protects against depression by inhibiting microglial activation and neuroinflammation via HMGB1/TLR4/NF‐κB and TNF‐α/TNFR1/NF‐κB pathways. Xiang Xu, et al. Br J Pharmacol. 2020 Nov;177(22):5224-5245. PMC7589024, F10
Pathway figure: Arctigenin protects against depression by inhibiting microglial activation and neuroinflammation via HMGB1/TLR4/NF‐KB and TNF‐A/TNFR1/NF‐KB pathways
